Level of organisation: Tissue
Organ: female gonad
Component: object estradiol (CHEBI:23965), action decreased
Downstream events: Decrease, E2 blood concentrations at hypothalamus

Name: Decreased, Ovarian E2
Key event 1045, AOP-Wiki

Part of:
- Antiestrogen activity leading to ovarian adenomas and granular cell tumors in the mouse (AOP 165, as key event)